Relations of Homo sapiens PARP9 in Comparative Toxicogenomics Database, through Pathway Commons
Pathway Commons computed the links between genes from records about chemicals. Many just mean that two genes share a chemical or a treatment in the cited papers.

PARP9 has its expression controlled by IFNA1 [PMID 20370541]; IFNA13 [PMID 20370541]; NOG [PMID 27188386].
PARP9 has its state changed by AQP7 [PMID 11972053, 32406909]; AQP9 [PMID 11972053, 19341753, 32406909]; AS3MT [PMID 28537708, 32406909]; CTSL [PMID 23968587, 32406909]; GSTO1 [PMID 16930657, 32406909]; PNP [PMID 12928150, 19248796, 32406909]; SLCO1B1 [PMID 16479312, 32406909].
PARP9 is affected by (-)-epigallocatechin 3-gallate [PMID 22079256]; 17beta-estradiol [PMID 20106945, 21185374]; 2,2',4,4'-Tetrabromodiphenyl ether [PMID 23146750]; 2,3,7,8-tetrachlorodibenzodioxine [PMID 19933214, 21632981]; CGP 52608 [PMID 28238834]; Licochalcone B [PMID 33647349]; N(alpha)-methyl-L-tryptophan [PMID 31054353]; Resveratrol [PMID 23557933]; S-(1,2-dichlorovinyl)-L-cysteine [PMID 35811015]; Vincristine [PMID 23649840]; all-trans-retinoic acid [PMID 23830798, 33167477]; aristolochic acid A [PMID 33212167]; arsenite(3-) [PMID 32406909]; belinostat [PMID 27188386]; benzo[a]pyrene [PMID 19770486, 20106945, 21632981, 23735875, 30453624]; bisphenol A [PMID 25181051, 29275510, 32145629]; butanal [PMID 26079696]; copper(II) sulfate [PMID 19549813]; cyclosporin A [PMID 19770486, 20106945]; diuron [PMID 35967413]; dorsomorphin [PMID 27188386]; doxorubicin [PMID 29803840]; ethyl methanesulfonate [PMID 23649840]; hydrogen peroxide [PMID 20044591]; hydroquinone [PMID 31256213].
PARP9 is affected by lipopolysaccharide [PMID 35811015]; methylarsonous acid [PMID 24625837]; nickel atom [PMID 23195993, 25583101]; paracetamol [PMID 21420995, 26497421, 29067470, 33387578]; phenylmercury acetate [PMID 27188386]; potassium chromate [PMID 22079256]; silicon dioxide [PMID 25895662]; sodium arsenite [PMID 30528433]; temozolomide [PMID 31758290]; triclosan [PMID 30510588]; urethane [PMID 28818685]; valproic acid [PMID 25979313, 29154799]; zidovudine [PMID 20370541].
PARP9 is in a complex with G3BP1; RORA.